Organism: Psychromonas ingrahamii (strain DSM 17664 / CCUG 51855 / 37)

Sub-pathway: S-adenosyl-L-methionine from L-methionine
Step 1 of 1: S-adenosylmethionine synthase, gene metK (Ping_3227), UniProt A1SZJ9, EC 2.5.1.6
  L-methionine + ATP + H2O = S-adenosyl-L-methionine + phosphate + diphosphate [RHEA:21080]
  Cofactors: Mg(2+), K(+)
  Location: Cytoplasm
  Function: Catalyzes the formation of S-adenosylmethionine (AdoMet) from methionine and ATP. The overall synthetic reaction is composed of two sequential steps, AdoMet formation and the subsequent tripolyphosphate hydrolysis which occurs prior to release of AdoMet from the enzyme.
  Evidence for the pathway: by sequence model

Pathway: S-adenosyl-L-methionine biosynthesis (amino-acid biosynthesis) in Psychromonas ingrahamii (strain DSM 17664 / CCUG 51855 / 37).
